One subsystem of Dias2019 - GSM model of S. pneumoniae R6 (BioModels BIOMD0000001090), a genome-scale metabolic model of Streptococcus pneumoniae R6: 48 reactions and 29 genes.

- ATP + dCMP <=> dCDP + ADP in the cytoplasmic. ADP+dCDP<=>ATP+dCMP (EC 2.7.4.14, 2.7.4.25), encoded by cmk [spr1456].
- dCDP + ATP <=> dCTP + ADP in the cytoplasmic. ATP+dCDP<=>ADP+dCTP (EC 2.7.4.6), encoded by ndk [spr1775].
- Cytidine + dCTP => CMP + dCDP in the cytoplasmic. dCTP+Cytidine=>dCDP+CMP (EC 2.7.1.48), encoded by udK [spr1090].
- dCTP + Uridine => dCDP + UMP in the cytoplasmic. dCTP+Uridine=>dCDP+UMP (EC 2.7.1.48), encoded by udK [spr1090].
- ATP + UMP <=> UDP + ADP in the cytoplasmic. ATP+UMP<=>ADP+UDP (EC 2.7.4.14, 2.7.4.22, 2.7.4.4), encoded by pyrH [spr0845].
- H2O + UMP => Uridine + Orthophosphate in the cytoplasmic. UMP+H2O=>Uridine+Orthophosphate (EC 3.1.3.5), encoded by spr1057.
- ATP + Uridine => UMP + ADP in the cytoplasmic. ATP+Uridine=>ADP+UMP (EC 2.7.1.48), encoded by udK [spr1090].
- UMP + Diphosphate <=> 5-Phospho-alpha-D-ribose 1-diphosphate + Uracil in the cytoplasmic. UMP+Diphosphate<=>Uracil+5-Phospho-alpha-D-ribose1-diphosphate (EC 2.4.2.9), encoded by pyrR [spr1156] or upp [spr0655].
- Deoxyuridine + Orthophosphate <=> Uracil + 2-Deoxy-D-ribose 1-phosphate in the cytoplasmic. Deoxyuridine+Orthophosphate<=>Uracil+2-Deoxy-D-ribose1-phosphate (EC 2.4.2.1, 2.4.2.23, 2.4.2.4), encoded by deoD [spr0738] or pnp [spr0734].
- Uridine + Orthophosphate <=> Uracil + alpha-D-Ribose 1-phosphate in the cytoplasmic. Uridine+Orthophosphate<=>Uracil+alpha-D-Ribose1-phosphate (EC 2.4.2.3), encoded by spr0068.
- 5-Phospho-alpha-D-ribose 1-diphosphate + Orotate => Orotidine 5'-phosphate + Diphosphate in the cytoplasmic. Orotate+5-Phospho-alpha-D-ribose1-diphosphate=>Orotidine5'-phosphate+Diphosphate (EC 2.4.2.10), encoded by pyrE [spr0614].
- Orotidine 5'-phosphate => UMP + CO2 in the cytoplasmic. Orotidine5'-phosphate=>UMP+CO2 (EC 4.1.1.23), encoded by pyrF [spr0613].
- Uridine + dGTP => dGDP + UMP in the cytoplasmic. dGTP+Uridine=>dGDP+UMP (EC 2.7.1.48), encoded by udK [spr1090].
- GTP + Uridine => UMP + GDP in the cytoplasmic. GTP+Uridine=>GDP+UMP (EC 2.7.1.48), encoded by udK [spr1090].
- Uridine + dTTP => UMP + dTDP in the cytoplasmic. dTTP+Uridine=>dTDP+UMP (EC 2.7.1.48), encoded by udK [spr1090].
- ATP + dTMP <=> ADP + dTDP in the cytoplasmic. ATP+dTMP<=>ADP+dTDP (EC 2.7.4.9), encoded by tmk [spr0835].
- ATP + dTDP <=> ADP + dTTP in the cytoplasmic. ATP+dTDP<=>ADP+dTTP (EC 2.7.4.6), encoded by ndk [spr1775].
- Cytidine + dTTP => CMP + dTDP in the cytoplasmic. dTTP+Cytidine=>dTDP+CMP (EC 2.7.1.48), encoded by udK [spr1090].
- Uridine + UTP => UDP + UMP in the cytoplasmic. UTP+Uridine=>UDP+UMP (EC 2.7.1.48), encoded by udK [spr1090].
- CMP + ATP <=> ADP + CDP in the cytoplasmic. ATP+CMP<=>ADP+CDP (EC 2.7.4.14, 2.7.4.25), encoded by cmk [spr1456].
- Thioredoxin + CDP => H2O + dCDP + Thioredoxin disulfide in the cytoplasmic. Thioredoxin+CDP=>dCDP+Thioredoxindisulfide+H2O (EC 1.17.4.1), encoded by nrdE [spr1065] and nrdF [spr1066].
- H+ + NADPH + Thioredoxin disulfide => NADP+ + Thioredoxin in the cytoplasmic. Thioredoxindisulfide+NADPH+H+=>Thioredoxin+NADP+ (EC 1.8.1.9), encoded by trxB [spr1312] or trxA [spr1602].
- CTP + Thioredoxin => H2O + dCTP + Thioredoxin disulfide in the cytoplasmic. CTP+Thioredoxin=>dCTP+Thioredoxindisulfide+H2O (EC 1.17.4.2), encoded by nrdD [spr0183].
- Thioredoxin + UTP => H2O + dUTP + Thioredoxin disulfide in the cytoplasmic. UTP+Thioredoxin=>dUTP+Thioredoxindisulfide+H2O (EC 1.17.4.2), encoded by nrdD [spr0183].
- ATP + dUDP <=> ADP + dUTP in the cytoplasmic. ATP+dUDP<=>ADP+dUTP (EC 2.7.4.6), encoded by ndk [spr1775].
- UDP + Thioredoxin => H2O + dUDP + Thioredoxin disulfide in the cytoplasmic. Thioredoxin+UDP=>dUDP+Thioredoxindisulfide+H2O (EC 1.17.4.1), encoded by nrdE [spr1065] and nrdF [spr1066].
- ATP + dUMP <=> dUDP + ADP in the cytoplasmic. ATP+dUMP<=>ADP+dUDP (EC 2.7.4.4, 2.7.4.9), encoded by tmk [spr0835].
- ATP + CDP <=> CTP + ADP in the cytoplasmic. ATP+CDP<=>ADP+CTP (EC 2.7.4.6), encoded by ndk [spr1775].
- ATP + UDP <=> ADP + UTP in the cytoplasmic. ATP+UDP<=>ADP+UTP (EC 2.7.4.6), encoded by ndk [spr1775].
- Cytidine + UTP => CMP + UDP in the cytoplasmic. UTP+Cytidine=>UDP+CMP (EC 2.7.1.48), encoded by udK [spr1090].
- NH3 + ATP + UTP => CTP + Orthophosphate + ADP in the cytoplasmic. ATP+UTP+NH3=>ADP+Orthophosphate+CTP (EC 6.3.4.2), encoded by pyrG [spr0438].
- H2O + ATP + L-Glutamine + UTP => CTP + Orthophosphate + ADP + L-Glutamate in the cytoplasmic. ATP+UTP+L-Glutamine+H2O=>ADP+Orthophosphate+CTP+L-Glutamate (EC 6.3.4.2), encoded by pyrG [spr0438].
- H2O + UTP => UMP + Diphosphate in the cytoplasmic. UTP+H2O=>UMP+Diphosphate (EC 3.6.1.19, 3.6.1.8), encoded by spr1695.
- H2O + CMP => Cytidine + Orthophosphate in the cytoplasmic. CMP+H2O=>Cytidine+Orthophosphate (EC 3.1.3.5), encoded by spr1057.
- Cytidine + ATP => CMP + ADP in the cytoplasmic. ATP+Cytidine=>ADP+CMP (EC 2.7.1.48), encoded by udK [spr1090].
- Cytidine + dGTP => CMP + dGDP in the cytoplasmic. dGTP+Cytidine=>dGDP+CMP (EC 2.7.1.48), encoded by udK [spr1090].
- Cytidine + GTP => CMP + GDP in the cytoplasmic. GTP+Cytidine=>GDP+CMP (EC 2.7.1.48), encoded by udK [spr1090].
- H2O + Cytidine => NH3 + Uridine in the cytoplasmic. Cytidine+H2O=>Uridine+NH3 (EC 3.5.4.5), encoded by cdd [spr0746] or comEB [spr0654] or cdd [spr1188] or spr0022.
- H2O + dCMP => Orthophosphate + Deoxycytidine in the cytoplasmic. dCMP+H2O=>Deoxycytidine+Orthophosphate (EC 3.1.3.5), encoded by spr1057.
- H2O + Deoxycytidine => Deoxyuridine + NH3 in the cytoplasmic. Deoxycytidine+H2O=>Deoxyuridine+NH3 (EC 3.5.4.14, 3.5.4.5), encoded by spr0022 or comEB [spr0654] or cdd [spr1188] or cdd [spr0746].
- Deoxyuridine + ATP => ADP + dUMP in the cytoplasmic. ATP+Deoxyuridine=>ADP+dUMP (EC 2.7.1.21), encoded by tdk [spr0922].
- 5,10-Methylenetetrahydrofolate + dUMP => dTMP + Dihydrofolate in the cytoplasmic. dUMP+5,10-Methylenetetrahydrofolate=>Dihydrofolate+dTMP (EC 2.1.1.45), encoded by thyA [spr0585].
- H2O + dUMP => Deoxyuridine + Orthophosphate in the cytoplasmic. dUMP+H2O=>Deoxyuridine+Orthophosphate (EC 3.1.3.5), encoded by spr1057.
- H2O + H+ + 2 ATP + L-Glutamine + HCO3- => Orthophosphate + 2 ADP + Carbamoyl phosphate + L-Glutamate in the cytoplasmic. 2ATP+L-Glutamine+HCO3-+H2O+H+=>2ADP+Orthophosphate+L-Glutamate+Carbamoylphosphate (EC 6.3.5.5), encoded by (carB [spr1153] and carA [spr1154]) or carB [spr1153].
- L-Aspartate + Carbamoyl phosphate => N-Carbamoyl-L-aspartate + Orthophosphate in the cytoplasmic. Carbamoylphosphate+L-Aspartate=>Orthophosphate+N-Carbamoyl-L-aspartate (EC 2.1.3.2), encoded by carB [spr1153].
- N-Carbamoyl-L-aspartate => H2O + (S)-Dihydroorotate in the cytoplasmic. N-Carbamoyl-L-aspartate=>(S)-Dihydroorotate+H2O (EC 3.5.2.3), encoded by pyrC [spr1053] or carB [spr1153].
- (S)-Dihydroorotate + Fumarate => Orotate + Succinate in the cytoplasmic. (S)-Dihydroorotate+Fumarate=>Orotate+Succinate (EC 1.3.98.1), encoded by pyrD [spr0866].
- NADH + Orotate + H+ => (S)-Dihydroorotate + NAD+ in the cytoplasmic. Orotate+H++NADH=>(S)-Dihydroorotate+NAD+ (EC 1.3.1.14), encoded by pyrD [spr0866].

Subsystem: Pyrimidine metabolism